Ferroptosis in urologic malignancies
Roles of ferroptosis in urologic malignancies. Shankun Zhao, et al. Cancer Cell Int. 2021;21:676. PMC8684233, F3

Signaling pathways regulating ferroptosis in prostate cancer. PKC represses Fe2+ uptake by promoting HSPB1 phosphorylation, thus decreasing lipid ROS production. DECR1 is negatively associated with PUFAs, but positively associated with the expression of GPX4, affecting ferroptosis through the ROS. CHAC1 increases the intracellular lipid peroxides levels by inhibiting the GPX4 levels. SREBP1/SCD1, which are promoted by the PI3K/AKT/mTOR pathway, contributes to the suppression of ROS, resulting in mitigating ferroptosis. SLC7A11, a cystine/glutamate antiporter that imports cystine into cells while exporting glutamate, decreases lipid ROS by enhancing GSH levels. SLC7A11 can be also upregulated by PANX2 that mediated by Nrf2, a major regulator of the antioxidant response. Mitochondrial dysregulation plays a critical role in promoting ferroptosis. Iron chelator inhibits ferroptosis by suppressing Fe2+, while erastin, RSL3, and buthionine sulfoximine induces ferroptosis by enhancing lipid ROS. ROS locates on the central position of multiple ferroptosis-related genes. ROS reactive oxygen species, PKC protein kinase C, HSPB1 heat shock protein family B member 1, DECR1 2,4-dienoyl-CoA reductase 1, DECR1 ChaC glutathione specific γ‑glutamylcyclotransferase 1, PUFAs polyunsaturated fatty acid, GPX4 glutathione peroxidase 4, PI3K-AKT phosphatidylinositol 3-kinase-serine/threonine kinase AKT, SREBP1 sterol regulatory element-binding proteins 1, SCD1 stearoyl-coenzyme A desaturase 1, GSH glutathione, Nrf2 nuclear factor erythroid 2-related factor 2, SLC7A11 solute carrier family 7 member 11

Possible Homo sapiens genes, matched automatically to the figure's text: HSPB1, MTOR, GPX4, PANX2
